Lipid IV(A) biosynthesis in Bartonella tribocorum (strain DSM 28219 / CCUG 45778 / CIP 105476 / IBS 506)

Class: Glycolipid biosynthesis

Sub-pathway: lipid IV(A) from (3R)-3-hydroxytetradecanoyl-[acyl-carrier-protein] and UDP-N-acetyl-alpha-D-glucosamine
Step 1 of 6: Acyl-[acyl-carrier-protein]--UDP-N-acetylglucosamine O-acyltransferase, gene lpxA (BT_0921), UniProt A9ISM8, EC 2.3.1.129
  a (3R)-hydroxyacyl-[ACP] + UDP-N-acetyl-alpha-D-glucosamine = a UDP-3-O-[(3R)-3-hydroxyacyl]-N-acetyl-alpha-D-glucosamine + holo-[ACP] [RHEA:67812]
  Location: Cytoplasm
  Function: Involved in the biosynthesis of lipid A, a phosphorylated glycolipid that anchors the lipopolysaccharide to the outer membrane of the cell.
  Evidence for the pathway: by sequence model
Step 6 of 6: Tetraacyldisaccharide 4'-kinase, gene lpxK (BT_0296), UniProt A9IN76, EC 2.7.1.130
  a lipid A disaccharide + ATP = a lipid IVA + ADP + H(+) [RHEA:67840]
  Function: Transfers the gamma-phosphate of ATP to the 4'-position of a tetraacyldisaccharide 1-phosphate intermediate (termed DS-1-P) to form tetraacyldisaccharide 1,4'-bis-phosphate (lipid IVA).
  Evidence for the pathway: by sequence model
